# P2RY6
Organism: Homo sapiens
Identifier: Q15077
Protein name: P2Y purinoceptor 6

Regulation collected from pathway and interaction resources:
6031 acts on P2RY6 [Guide2Pharma; PMID 8670200]

Intercellular roles and location: cell surface, extracellular, intracellular, ion channel, plasma membrane, plasma membrane transmembrane, receptor, transmembrane, transporter